SPO24 (SGD:S000028425)
Organism: Saccharomyces cerevisiae S288C
Type: Gene Ontology causal activity model

Annotated activities:
- SPO24 acts in ascospore formation [mutant phenotype: PMID 25127041]
- SPO24 has no recorded molecular function [no data found: GO_REF:0000015]
Other statements:
- SPO24 (located in prospore membrane) [direct assay: PMID 25127041]